Organism: Homo sapiens

Receptors in cell-cell communication lists:
1. SLC29A2 (Equilibrative nucleoside transporter 2): listed by MEBOCOST; metabolite transporter

Ligand: Deoxycytidine